A drug

## Properties
Formula: C9H7Cl2N5
Exact mass: 255.0079
Mol weight: 256.09

## Efficacy
Anti-ulcerative

## Class
Gastrointestinal agent
DG01975  Agents for peptic ulcer
DG02008  Gastric mucosal protectant

Name of this drug: Irsogladine (INN)
KEGG drug D08087

## Classification
Anatomical Therapeutic Chemical (ATC) classification > A ALIMENTARY TRACT AND METABOLISM > A02 DRUGS FOR ACID RELATED DISORDERS > A02B DRUGS FOR PEPTIC ULCER AND GASTRO-OESOPHAGEAL REFLUX DISEASE (GORD) > A02BX Other drugs for peptic ulcer and gastro-oesophageal reflux disease (GORD) > A02BX16 Irsogladine
Drug groups > Gastrointestinal agent > DG01975  Agents for peptic ulcer > DG02008  Gastric mucosal protectant > DG01871  Irsogladine

## Comment
Treatment of gastric ulcera
ATC code: A02BX16
Chemical structure group: DG01871
Product (DG01871): D01658<JP>

## Cross-references
CAS: 57381-26-7
PubChem: 96024777
LigandBox: D08087
NIKKAJI: J211.549B
